Organism: Homo sapiens
Category: Metabolite Pathway / Drug Action

Summary
Pimethixene is a thioxanthene H1-antihistamine. H1-antihistamines interfere with the agonist action of histamine at the H1 receptor and are administered to attenuate inflammatory process in order to treat conditions such as allergic rhinitis, allergic conjunctivitis, and urticaria. Reducing the activity of the NF-κB immune response transcription factor through the phospholipase C and the phosphatidylinositol (PIP2) signalling pathways also decreases antigen presentation and the expression of pro-inflammatory cytokines, cell adhesion molecules, and chemotactic factors. Furthermore, lowering calcium ion concentration leads to increased mast cell stability which reduces further histamine release. First-generation antihistamines readily cross the blood-brain barrier and cause sedation and other adverse central nervous system (CNS) effects (e.g. nervousness and insomnia). Second-generation antihistamines are more selective for H1-receptors of the peripheral nervous system (PNS) and do not cross the blood-brain barrier. Consequently, these newer drugs elicit fewer adverse drug reactions.

Proteins
Gβ (GNB1, P62873); Protein kinase C beta type (PRKCB, P05771); Inositol 1,4,5-trisphosphate receptor type 1 (ITPR1, Q14643); Guanine nucleotide-binding protein G(q) subunit alpha (GNAQ, P50148); 1-phosphatidylinositol 4,5-bisphosphate phosphodiesterase beta-1 (PLCB1, Q9NQ66); Gγ (GNG2, P59768); Nuclear factor NF-kappa-B p105 subunit (NFKB1, P19838); Histamine H1 receptor (HRH1, P35367)

Metabolites
1,2-diacyl-sn-glycerol; Calcium; Guanosine diphosphate; Guanosine triphosphate; Histamine; Inositol 1,4,5-trisphosphate; Pimethixene; Water; phosphatidylinositol 4,5-bisphosphate

Reactions and transport
1. Transport: Calcium [Endoplasmic Reticulum] => Calcium [Cytoplasm]; transporter: Inositol 1,4,5-trisphosphate receptor type 1 (ITPR1)
2. Histamine H1 receptor (Homo sapiens)_Gαq (Homo sapiens)_Guanosine diphosphate_Gβγ (Homo sapiens) (HRH1, GNAQ, GNB1, GNG2) => Histamine_Histamine H1 receptor (Homo sapiens) (HRH1) + Guanosine triphosphate_Gαq (Homo sapiens) (GNAQ) + Gβγ (GNB1, GNG2); in Cell Membrane
3. Water + phosphatidylinositol 4,5-bisphosphate => 1,2-diacyl-sn-glycerol + Inositol 1,4,5-trisphosphate; enzyme: 1-phosphatidylinositol 4,5-bisphosphate phosphodiesterase beta-1 (PLCB1); in Cell Membrane

Regulation
[Guanosine triphosphate:Gαq] activates (+) Phospholipase C, beta 1
Histamine activates (+) [Histamine H1 receptor:Gαq:Guanosine diphosphate:Gβγ]
1,2-Diacyl-sn-glycerol activates (+) protein kinase C beta
Inositol 1,4,5-trisphosphate activates (+) Inositol 1,4,5-trisphosphate receptor type 1 (ITPR1)
protein kinase C beta activates (+) Nuclear factor NF-kappa-B p105 subunit (NFKB1)
Calcium activates (+) protein kinase C beta
Pimethixene inhibits (-) [Histamine:Histamine H1 receptor]

Linked pathways
Mast Cells Release Histamine via Histamine

References
PMID 22035879, PMID 7913608, PMID 2174351, PMID 25666387, PMID 11118617, PMID 10760467, PMID 9628581, PMID 27108799, PMID 3095147, PMID 16710414, PMID 10833460, PMID 17974005

Pathway: Pimethixene H1-Antihistamine Action (SMP0062886, PW063843)